# Arf4
Organism: Mus musculus
Protein name: ADP-ribosylation factor 4

Receptors in cell-cell communication lists:
1. Egfr (Epidermal growth factor receptor): listed by OmniPath ligrecextra; PMID 12446727
2. Lrp2 (Low-density lipoprotein receptor-related protein 2): listed by CellTalkDB; PMID 28366874